Data on one enzyme class from the literature (BRENDA)
Reaction: butane + NADH + H+ + O2 = butan-1-ol + NAD+ + H2O
Natural substrates and products in Thauera butanivorans: butane + NADH + H+ + O2 -> butan-1-ol + NAD+ + H2O [Sluis 2002]
Substrates and products in Thauera butanivorans: butane + NADH + H+ + O2 -> butan-1-ol + NAD+ + H2O [Sayavedra-Soto 2005, Cooley 2009]; butane + NADH + H+ + O2 -> butan-1-ol + NAD+ + H2O (product: formation of about 3.6% of butan-2-ol) [Halsey 2006]; butane + NADH + H+ + O2 -> butan-1-ol + NAD+ + H2O (product: about 83% butan-1-ol plus 17% butan-2-ol, in presence and absence of regulatory subunit BmoB) [Dubbels 2007]; hexane + NADH + H+ + O2 -> hexan-1-ol + NAD+ + H2O (product: about 90% hexan-1-ol plus 10% hexan-2-ol in absence, and 86% hexan-1-ol plus 14% hexan-2-ol in presence of regulatory subunit BmoB, respectively) [Dubbels 2007]; isobutane + NADH + H+ + O2 -> 2-methyl-1-propanol + NAD+ + H2O (product: about 95% 2-methyl-1-propanol plus 5% 2-methyl-2-propanol in absence, and 96% 2-methyl-1-propanol plus 4% 2-methyl-2-propanol in presence of regulatory subunit BmoB, respectively) [Dubbels 2007]; isopentane + NADH + H+ + O2 -> 3-methyl-1-butanol + 2-methyl-1-butanol + NAD+ + H2O (product: about 63% 3-methyl-1-butanol plus 31% 2-methyl-1-butanol + 2% 3-methyl-2-butanol + 4% 2-methyl-2-butanol in absence, and 64% 3-methyl-1-butanol plus 31% 2-methyl-1-butanol + 1% 3-methyl-2-butanol + 4% 2-methyl-2-butanol in presence of regulatory subunit BmoB, respectively) [Dubbels 2007]; the reconstituted enzyme complex oxidizes C3-C6 linear and branched aliphatic alkanes. Regiospecificity is strongly biased towards primary hydroxylation, with 80% of the hydroxylations occurring at the terminal carbon atom. The hydrolase component BMOH is capable of ethene oxidation when supplied with H2O2 and ethene [Dubbels 2007]; pentane + NADH + H+ + O2 -> pentan-1-ol + NAD+ + H2O (product: about 80% pentan-1-ol plus 13% pentan-2-ol and 7% pentan-3-ol in absence, and 88% pentan-1-ol plus 11% pentan-2-ol and 1% pentan-3-ol in presence of regulatory subunit BmoB, respectively) [Dubbels 2007]; propane + NADH + H+ + O2 -> propan-1-ol + NAD+ + H2O (product: about 82% propan-1-ol plus 18% propan-2-ol, in presence and absence of regulatory subunit BmoB) [Dubbels 2007]; butane + NADH + H+ + O2 -> butan-2-ol + NAD+ + H2O [Cooley 2009]; ethane + NADH + H+ + O2 -> ethanol + NAD+ + H2O [Cooley 2009]; methane + NADH + H+ + O2 -> methanol + NAD+ + H2O [Cooley 2009]; pentane + NADH + H+ + O2 -> pentan-1-ol + NAD+ + H2O [Cooley 2009]; pentane + NADH + H+ + O2 -> pentan-2-ol + NAD+ + H2O [Cooley 2009]; pentane + NADH + H+ + O2 -> pentan-3-ol + NAD+ + H2O [Cooley 2009]; propane + NADH + H+ + O2 -> propan-1-ol + NAD+ + H2O [Cooley 2009]
Substrates and products in Thauera butanivorans: propane + NADH + H+ + O2 -> propan-2-ol + NAD+ + H2O [Cooley 2009]
Cofactors in Thauera butanivorans: NADH [Sluis 2002]
Inhibitors (-) in Thauera butanivorans: Butanoate (incubation of alkane-grown cells with butanoate or propanoate leads to irreversible time- and O2-dependent loss of butane monooxygenase activity) [Doughty 2007]; propanoate (10 mM, 41% residual activity. Incubation of alkane-grown cells with butanoate or propanoate leads to irreversible time- and O2-dependent loss of butane monooxygenase activity. Propanoate-dependent inactivation involves interaction with the catalytic site. Butane monooxygenase is protected from propanoate-dependent inactivation by the presence of its natural substrate, butane) [Doughty 2007]
KM in Thauera butanivorans: 0.00024 mM for butane (pH 7.2, 25°C) [Cooley 2009]; 0.00034 mM for pentane (pH 7.2, 25°C) [Cooley 2009]; 0.00094 mM for propane (pH 7.2, 25°C) [Cooley 2009]; 0.0022 mM for ethane (pH 7.2, 25°C) [Cooley 2009]; 1.1 mM for methane (pH 7.2, 25°C) [Cooley 2009]
kcat in Thauera butanivorans: 0.008 s-1 for pentane (product pentan-3-ol, pH 7.2, 25°C) [Cooley 2009]; 0.039 s-1 for pentane (product pentan-2-ol, pH 7.2, 25°C) [Cooley 2009]; 0.12 s-1 for butane (product butan-1-ol, pH 7.2, 25°C) [Cooley 2009]; 0.34 s-1 for pentane (product pentan-1-ol, pH 7.2, 25°C) [Cooley 2009]; 0.48 s-1 for butane (product butan-1-ol, pH 7.2, 25°C) [Cooley 2009]; 0.55 s-1 for propane (product propan-1-ol, pH 7.2, 25°C) [Cooley 2009]; 0.76 s-1 for ethane (pH 7.2, 25°C) [Cooley 2009]; 0.98 s-1 for propane (product propan-2-ol, pH 7.2, 25°C) [Cooley 2009]; 1.3 s-1 for methane (pH 7.2, 25°C) [Cooley 2009]
kcat/KM in Thauera butanivorans: 1.2 mM-1 s-1 for methane (pH 7.2, 25°C) [Cooley 2009]; 350 mM-1 s-1 for ethane (pH 7.2, 25°C) [Cooley 2009]; 690 mM-1 s-1 for propane (overall reaction, pH 7.2, 25°C) [Cooley 2009]; 1200 mM-1 s-1 for pentane (overall reaction, pH 7.2, 25°C) [Cooley 2009]; 2500 mM-1 s-1 for butane (overall reaction, pH 7.2, 25°C) [Cooley 2009]
Function in Thauera butanivorans: physiological function (except for C1, strain BCP1 cells grow on the tested short-chain n-alkanes and show the lowest generation times with C3-C5 n-alkanes (2.72.8 h)) [Halsey 2006]; physiological function (inactivation of hydrolase alpha-subunit bmoX results in a mutant strain incapable of growth with butane, whereas growth with lactate, citrate or 1-butanol is normal. A low rate of ethylene oxidation is exhibited by the mutant strain independent of prior exposure to butane) [Sluis 2002]
Expression in Thauera butanivorans: activity in a reporter strain is not induced by butane, but is induced by 1-butanol and butyraldehyde [Sayavedra-Soto 2005]
Variants in Thauera butanivorans: F321Y (mutation in subunit BmoX towards soluble methane monooxygenase, no formation of butan-2-ol) [Halsey 2006]; G113N (mutation in subunit BmoX towards soluble methane monooxygenase, ratio of 2-butanol to 1-butanol accumulation increases from 0.04 for wild-type to 11.1) [Halsey 2006]; L279F (mutation in subunit BmoX towards soluble methane monooxygenase, ratio of 2-butanol to 1-butanol accumulation increases from 0.04 for wild-type to 0.22) [Halsey 2006]; L287F (mutation in subunit BmoX, loss of activity) [Halsey 2006]; P179K (mutation in subunit BmoX, loss of activity) [Halsey 2006]; Q319G (mutation in subunit BmoX, loss of activity) [Halsey 2006]; Q320K (mutation in subunit BmoX towards soluble methane monooxygenase, ratio of 2-butanol to 1-butanol accumulation increases from 0.04 for wild-type to 0.20) [Halsey 2006]; T148C (mutation in subunit BmoX towards soluble methane monooxygenase, ratio of 2-butanol to 1-butanol accumulation increases from 0.04 for wild-type to 0.15) [Halsey 2006]; V181M (mutation in subunit BmoX, loss of activity) [Halsey 2006]; F321Y (mutation in the alpha-subunit of hydrolase component, in presence of 10 mM propanoate, 61% residual activity) [Doughty 2007]; G113N (mutation in the alpha-subunit of hydrolase component, loss of inhibition by propanoate) [Doughty 2007]; L279F (mutation in the alpha-subunit of hydrolase component, in presence of 10 mM propanoate, 56% residual activity) [Doughty 2007]; Q320K (mutation in the alpha-subunit of hydrolase component, in presence of 10 mM propanoate, 28% residual activity) [Doughty 2007]; T148C (mutation in the alpha-subunit of hydrolase component, in presence of 10 mM propanoate, 15% residual activity) [Doughty 2007]
Subunits in Thauera butanivorans: sBMO is a multimeric hydroxylase with 61, 45 and 19 kDa subunits encoded by bmoXYZ, a 40 kDa oxidoreductase encoded by bmoC, and a 15 kDa regulatory protein encoded by bmoB [Sluis 2002]
Natural substrates and products in Thauera butanivorans ATCC 43655: butane + NADH + H+ + O2 -> butan-1-ol + NAD+ + H2O [Sluis 2002]
Substrates and products in Thauera butanivorans ATCC 43655: butane + NADH + H+ + O2 -> butan-1-ol + NAD+ + H2O [Sayavedra-Soto 2005, Cooley 2009]; butane + NADH + H+ + O2 -> butan-1-ol + NAD+ + H2O (product: about 83% butan-1-ol plus 17% butan-2-ol, in presence and absence of regulatory subunit BmoB) [Dubbels 2007]; hexane + NADH + H+ + O2 -> hexan-1-ol + NAD+ + H2O (product: about 90% hexan-1-ol plus 10% hexan-2-ol in absence, and 86% hexan-1-ol plus 14% hexan-2-ol in presence of regulatory subunit BmoB, respectively) [Dubbels 2007]; isobutane + NADH + H+ + O2 -> 2-methyl-1-propanol + NAD+ + H2O (product: about 95% 2-methyl-1-propanol plus 5% 2-methyl-2-propanol in absence, and 96% 2-methyl-1-propanol plus 4% 2-methyl-2-propanol in presence of regulatory subunit BmoB, respectively) [Dubbels 2007]; isopentane + NADH + H+ + O2 -> 3-methyl-1-butanol + 2-methyl-1-butanol + NAD+ + H2O (product: about 63% 3-methyl-1-butanol plus 31% 2-methyl-1-butanol + 2% 3-methyl-2-butanol + 4% 2-methyl-2-butanol in absence, and 64% 3-methyl-1-butanol plus 31% 2-methyl-1-butanol + 1% 3-methyl-2-butanol + 4% 2-methyl-2-butanol in presence of regulatory subunit BmoB, respectively) [Dubbels 2007]; the reconstituted enzyme complex oxidizes C3-C6 linear and branched aliphatic alkanes. Regiospecificity is strongly biased towards primary hydroxylation, with 80% of the hydroxylations occurring at the terminal carbon atom. The hydrolase component BMOH is capable of ethene oxidation when supplied with H2O2 and ethene [Dubbels 2007]; butane + NADH + H+ + O2 -> butan-2-ol + NAD+ + H2O [Cooley 2009]; ethane + NADH + H+ + O2 -> ethanol + NAD+ + H2O [Cooley 2009]; methane + NADH + H+ + O2 -> methanol + NAD+ + H2O [Cooley 2009]; pentane + NADH + H+ + O2 -> pentan-1-ol + NAD+ + H2O [Cooley 2009]

Enzyme: EC 1.14.13.230: butane monooxygenase (soluble).
Class: Oxidoreductases > Acting on paired donors, with incorporation or reduction of molecular oxygen > With NADH or NADPH as one donor, and incorporation of one atom of oxygen into the other donor
Synonyms: BmoB, bmoBCDXYZ, BmoC, BmoX, BmoY, BmoZ, sBMO, soluble alkane monooxygenase
KEGG pathways: Methane metabolism; Microbial metabolism in diverse environments
MetaCyc pathways: butane degradation; methane oxidation to methanol I; nitrite-dependent anaerobic methane oxidation
Protein in Thauera butanivorans: studied in [Sayavedra-Soto 2005]; bmoX (Q8KQF0), bmoY (Q8KQE9), bmoZ (Q8KQE7) (Q8KQF0 i.e. alpha-subunit BmoX, Q8KQE9 i.e. beta-subunit BmoY, Q8KQE7 i.e. gamma-subunit BmoZ of hydrolase component, respectively) [Halsey 2006]; bmoX (Q8KQF0), bmoY (Q8KQE9), bmoZ (Q8KQE7), bmoC (Q8KQE6), bmoB (Q8KQE8) (Q8KQF0 i.e. alpha-subunit BmoX, Q8KQE9 i.e. beta-subunit BmoY, Q8KQE7 i.e. gamma-subunit BmoZ of hydrolase component, respectively. Q8KQE6 i.e. oxidoreductase BmoC, Q8KQE8 i.e. regulatory protein BmoB) [Sluis 2002, Dubbels 2007, Doughty 2007, Cooley 2009]
Names used in Thauera butanivorans: sBMO [Sayavedra-Soto 2005]; soluble alkane monooxygenase [Sayavedra-Soto 2005]; BmoX [Halsey 2006]; BmoY [Halsey 2006]; BmoZ [Halsey 2006]; BmoB (subunit) [Sluis 2002]; BmoC (subunit) [Sluis 2002]; BmoX (alpha-subunit) [Sluis 2002]; BmoY (beta-subunit) [Sluis 2002]; BmoZ (gamma-subunit) [Sluis 2002]
Protein in Thauera butanivorans ATCC 43655: studied in [Sayavedra-Soto 2005]; bmoX (Q8KQF0), bmoY (Q8KQE9), bmoZ (Q8KQE7), bmoC (Q8KQE6), bmoB (Q8KQE8) (Q8KQF0 i.e. alpha-subunit BmoX, Q8KQE9 i.e. beta-subunit BmoY, Q8KQE7 i.e. gamma-subunit BmoZ of hydrolase component, respectively. Q8KQE6 i.e. oxidoreductase BmoC, Q8KQE8 i.e. regulatory protein BmoB) [Sluis 2002, Dubbels 2007, Doughty 2007, Cooley 2009]

References:
[Sayavedra-Soto 2005] Sayavedra-Soto, L.A.; Doughty, D.M.; Kurth, E.G.; Bottomley, P.J.; Arp, D.J. Product and product-independent induction of butane oxidation in Pseudomonas butanovora (2005), FEMS Microbiol. Lett., 250, 111-116.
[Halsey 2006] Halsey, K.H.; Sayavedra-Soto, L.A.; Bottomley, P.J.; Arp, D.J. Site-directed amino acid substitutions in the hydroxylase alpha subunit of butane monooxygenase from Pseudomonas butanovora: Implications for substrates knocking at the gate (2006), J. Bacteriol., 188, 4962-4969.
[Sluis 2002] Sluis, M.K.; Sayavedra-Soto, L.A.; Arp, D.J. Molecular analysis of the soluble butane monooxygenase from Pseudomonas butanovora (2002), Microbiology, 148, 3617-3629.
[Dubbels 2007] Dubbels, B.L.; Sayavedra-Soto, L.A.; Arp, D.J. Butane monooxygenase of Pseudomonas butanovora: purification and biochemical characterization of a terminal-alkane hydroxylating diiron monooxygenase (2007), Microbiology, 153, 1808-1816.
[Doughty 2007] Doughty, D.M.; Halsey, K.H.; Vieville, C.J.; Sayavedra-Soto, L.A.; Arp, D.J.; Bottomley, P.J. Propionate inactivation of butane monooxygenase activity in Pseudomonas butanovora: biochemical and physiological implications (2007), Microbiology, 153, 3722-3729.
[Cooley 2009] Cooley, R.B.; Dubbels, B.L.; Sayavedra-Soto, L.A.; Bottomley, P.J.; Arp, D.J. Kinetic characterization of the soluble butane monooxygenase from Thauera butanivorans, formerly Pseudomonas butanovora (2009), Microbiology, 155, 2086-2096.